SLC27A3 (Long-chain fatty acid transport protein 3, Q5K4L6), Homo sapiens

Lipid metabolism enzyme curated in SwissLipids (SLP:000001267). Curated reactions: 4.

- CoA + ATP + hexadecanoate => hexadecanoyl-CoA + diphosphate + AMP [RHEA:30752]
- ATP + (9Z)-octadecenoate + CoA => (9Z)-octadecenoyl-CoA + diphosphate + AMP [RHEA:33608]
- ATP + CoA + (9Z,12Z)-octadecadienoate => AMP + diphosphate + (9Z,12Z)-octadecadienoyl-CoA [RHEA:33652]
- ATP + CoA + (5Z,8Z,11Z,14Z)-eicosatetraenoate => (5Z,8Z,11Z,14Z)-eicosatetraenoyl-CoA + AMP + diphosphate [RHEA:19714]